Organism: Brucella abortus (strain 2308)

Sub-pathway: lipid IV(A) from (3R)-3-hydroxytetradecanoyl-[acyl-carrier-protein] and UDP-N-acetyl-alpha-D-glucosamine
Step 1 of 6: Acyl-[acyl-carrier-protein]--UDP-N-acetylglucosamine O-acyltransferase, gene lpxA (BAB1_1173), UniProt Q2YRQ5, EC 2.3.1.129
  a (3R)-hydroxyacyl-[ACP] + UDP-N-acetyl-alpha-D-glucosamine = a UDP-3-O-[(3R)-3-hydroxyacyl]-N-acetyl-alpha-D-glucosamine + holo-[ACP] [RHEA:67812]
  Location: Cytoplasm
  Function: Involved in the biosynthesis of lipid A, a phosphorylated glycolipid that anchors the lipopolysaccharide to the outer membrane of the cell.
  Evidence for the pathway: by sequence model
Step 2 of 6: UDP-3-O-acyl-N-acetylglucosamine deacetylase, gene lpxC (BAB1_1443), UniProt Q2YLZ2, EC 3.5.1.108
  a UDP-3-O-[(3R)-3-hydroxyacyl]-N-acetyl-alpha-D-glucosamine + H2O = a UDP-3-O-[(3R)-3-hydroxyacyl]-alpha-D-glucosamine + acetate [RHEA:67816]
  Cofactors: Zn(2+)
  Function: Catalyzes the hydrolysis of UDP-3-O-myristoyl-N-acetylglucosamine to form UDP-3-O-myristoylglucosamine and acetate, the committed step in lipid A biosynthesis.
  Evidence for the pathway: by sequence model
Step 6 of 6: Tetraacyldisaccharide 4'-kinase, gene lpxK (BAB2_0210), UniProt Q2YIH4, EC 2.7.1.130
  a lipid A disaccharide + ATP = a lipid IVA + ADP + H(+) [RHEA:67840]
  Evidence for the pathway: by sequence model

Pathway: lipid IV(A) biosynthesis (glycolipid biosynthesis) in Brucella abortus (strain 2308).
